PDLIM5 (PDZ and LIM domain 5)
Signalling relations curated in SPIKE. Organism: Homo sapiens.

Interacts with: CACNA1B (IP) [PMID 16713569]; HNRNPM (IP) [PMID 16713569]; ALK (Y2H) [PMID 17145710]; AGAP3 (IP) [PMID 16713569]; ACTN1 (IP) [PMID 16713569]; CCS (IP) [PMID 16713569]; GFI1B (IP) [PMID 16713569]; RPS3 (IP) [PMID 16713569]; ILRUN (IP) [PMID 16713569]; RPL23 (IP) [PMID 16713569]; EIF3K (IP) [PMID 16713569]; TRIM39 (IP) [PMID 16189514, 16713569]; PRKCE (IP) [PMID 16713569]; PRKCB (IP) [PMID 16713569]; PRKCG (IP) [PMID 16713569]